PIGH (phosphatidylinositol glycan anchor biosynthesis, class H)
Signalling relations curated in SPIKE. Organism: Homo sapiens.

- Interacts with: PIGA (IP) [PMID 16189514]; PIGQ (IP) [PMID 16189514]; PIGC (IP) [PMID 16189514]